# SLC13A2
Organism: Homo sapiens
Identifier: Q13183
Protein name: Solute carrier family 13 member 2

Regulation collected from pathway and interaction resources:
CTCF (Transcriptional repressor CTCF) induces transcription of SLC13A2 [NTNU.Curated, PAZAR, DoRothEA confidence D; PMID 23303185]
FOXA1 (Hepatocyte nuclear factor 3-alpha) induces transcription of SLC13A2 [NTNU.Curated, PAZAR, DoRothEA confidence D; PMID 18336786]
TFAP2A (Transcription factor AP-2-alpha) represses transcription of SLC13A2 [NTNU.Curated; PMID 17621592]

Intercellular roles and location: cell surface, extracellular, plasma membrane, receptor, transmembrane, transporter